Pyridoxal 5'-phosphate synthase subunit PdxS (gene PDXS, UniProt A0Q5I1, HMDBP13087); also called PLP synthase subunit PdxS, Pdx1

Organism: Francisella tularensis subsp. novicida U112
EC: 4.3.3.6
Specific function: Catalyzes the formation of pyridoxal 5'-phosphate from ribose 5-phosphate (RBP), glyceraldehyde 3-phosphate (G3P) and ammonia. The ammonia is provided by the PdxT subunit. Can also use ribulose 5-phosphate and dihydroxyacetone phosphate as substrates, resulting from enzyme-catalyzed isomerization of RBP and G3P, respectively.
Domains: SOR_SNZ (PF01680)

Pathways
Biosynthesis of cofactors (map01240); pyridoxal 5'-phosphate biosynthesis; Vitamin B6 metabolism (map00750)

Gene Ontology
Biological process: pyridoxal phosphate biosynthetic process
Molecular function: pyridoxal 5'-phosphate synthase (glutamine hydrolysing) activity

References
PMID 17550600